MAGEC2: pathway-derived functional interactions
Reactome functional interaction network. Organism: Homo sapiens.

- MAGEC2 is acted on by [expression control] CEBPB, CTCF, EP300, JUND, MAX, MYC, STAT1, TAF1, TFAP2A, TFAP2C.